Pathway figure: The cGAS-STING pathway in radiotherapy for non-small cell lung cancer
Paper: Role of the cGAS-STING pathway in radiotherapy for non-small cell lung cancer. Chunsheng Yang, et al. Radiat Oncol. 2023;18(3):145. PMC10478265, F2
Automatic matches of the figure's words to Homo sapiens gene names (unchecked): CGAS, IRF3, CXCL9, CXCL10

Caption: The cGAS–cGAMP–STING pathway detects cytoplasmic DNA after Ionizing radiation and activate type I IFNs and other cytokinesCTL, cytotoxic T lymphocytes; CXCL9, chemokine (C-X-C motif) ligand 9; IFN, interferon; PD-1/PD-L1, anti-programmed death-1/programmed death-ligand 1; TA, tumor antigen;
